Reaction pathway models of the nucleotide addition cycle
Trigger loop dynamics mediate the balance between the transcriptional fidelity and speed of RNA polymerase II. Matthew H. Larson, et al. Proc Natl Acad Sci U S A. 2012 Apr 24;109(17):6555-6560. PMC3340090, F2

Reaction pathway models of the nucleotide addition cycle. Four variants of the Brownian ratchet model for elongation are presented. Each model differs in the placement of the force-dependent translocation step in relation to the NTP-binding, catalysis, and phosphate-release steps. Equilibrium constants (for reversible steps) and forward rate constants (for essentially irreversible steps) are shown. Groups of states corresponding to the translocation event(s) are shaded (orange).
